Intracellular protease activity during mesenchymal transition and fibrosis
Proteases Revisited: Roles and Therapeutic Implications in Fibrosis. Jakub Kryczka, et al. Mediators Inflamm. 2017;2017:2570154. PMC5470025, Figure 3

Intracellular protease activity during mesenchymal transition and fibrosis. (1) Snail1 upregulation via Notch 1 intracellular domain signaling pathway triggered by presenilin-1. (2) Caspase-mediated cell death via pyroptosis (necrosis) or apoptosis. (3) Cathepsin-mediated degradation of ECM components in lysosymes.

Automatic matches of the figure's words to Homo sapiens gene names (unchecked): CASP3, NOTCH2, FASLG, NOTCH1, CASP8, CASP9, CASP10, FAS, NOTCH4, CASP12, CASP14, NOTCH3, CASP1, CASP7, CASP6, CASP4, CASP2, CASP5
